A biochemical reaction

## Equation
S-Adenosyl-L-methionine + 3-(Aminomethyl)indole <=> S-Adenosyl-L-homocysteine + (1H-Indol-3-yl)-N-methylmethanamine

## Compounds
* S-Adenosyl-L-methionine (C00019, C15H22N6O5S)
* S-Adenosyl-L-homocysteine (C00021, C14H20N6O5S)
* 3-(Aminomethyl)indole (C21601, C9H10N2)
* (1H-Indol-3-yl)-N-methylmethanamine (C21602, C10H12N2)

## Substrate-product pairs
* 3-(Aminomethyl)indole / (1H-Indol-3-yl)-N-methylmethanamine (RC00060)

## Pathways
* Biosynthesis of various plant secondary metabolites (map00999)
* Biosynthesis of secondary metabolites (map01110)

This reaction is S-adenosyl-L-methionine:3-(aminomethyl)indole N-methyltransferase.
KEGG reaction R11698

## Enzymes
* 3-aminomethylindole N-methyltransferase (EC 2.1.1.340)

## Orthologs
* 3-aminomethylindole N-methyltransferase (NMT, K21937)

## Comment
* the first step of two-step reaction (see R11697, R11698+R11699)
* subsequently R11699

## Cross-references
* RHEA: 52271
